Kinetic measurements of one enzymatic reaction
Arabidopsis thaliana: glycerophosphodiester phosphodiesterase (EC 3.1.4.46), GDPDL1 (Q7Y208). Source: Characterization of the Arabidopsis glycerophosphodiester phosphodiesterase (GDPD) family reveals a role of the plastid-localized AtGDPD1 in maintaining cellular phosphate homeostasis under phosphate starvation (PMID 21323773).
  forward direction; cofactor Mg2+; Vmax 1.033e-05 ± 1.333e-06 mol s^-1 g^-1, concentration(sn-Glycero-3-phosphocholine) 0.0005 M, concentration(Mg2+) 0.005 M
  forward direction; cofactor Ca2+; concentration(sn-Glycero-3-phosphocholine) 0.0005 M, concentration(Ca2+) 0.005 M, Vmax 4.383e-05 ± 3e-06 mol s^-1 g^-1
Arabidopsis thaliana: glycerophosphodiester phosphodiesterase (EC 3.1.4.46), GDPD1 (Q9SGA2). Source: Characterization of the Arabidopsis glycerophosphodiester phosphodiesterase (GDPD) family reveals a role of the plastid-localized AtGDPD1 in maintaining cellular phosphate homeostasis under phosphate starvation (PMID 21323773).
  forward direction; cofactor Ca2+; concentration(Ca2+) 0.005 M, concentration(sn-Glycero-3-phosphocholine) 0.0005 M, Vmax 3.667e-05 ± 2.333e-06 mol s^-1 g^-1
  forward direction; cofactor Mg2+; concentration(sn-Glycero-3-phosphocholine) 0.0005 M, concentration(Mg2+) 0.005 M, Vmax 0.0002058 ± 7e-06 mol s^-1 g^-1
Bos taurus: glycerophosphocholine phosphodiesterase (EC 3.1.4.2). Source: Characterization of glycerophosphocholine phosphodiesterase activity and phosphatidylcholine biosynthesis in cultured retinal microcapillary pericytes. Effect of adenosine and endothelin-1 (PMID 12669819).
  forward direction; tissue retinal pericytes; rate law Michaelis-Menten; pH 7.4, 37 °C; concentration(unknown compound) 2 mg/ml, Km(sn-Glycero-3-phosphocholine) 0.00031 M
Escherichia coli: glycerophosphodiester phosphodiesterase (EC 3.1.4.46), glpQ (P09394). Source: Periplasmic glycerophosphodiester phosphodiesterase of Escherichia coli, a new enzyme of the glp regulon (PMID 6304089).
  forward direction; activated by Ca2+; pH 9, 25 °C; Km(sn-Glycero-3-phosphocholine) 0.0002 M, Vmax 0.0005 katal g^-1, concentration(unknown compound) 0.0002 to 0.002 mg/ml, concentration(sn-Glycero-3-phosphocholine) 0 to 0.0005 M, concentration(Ca2+) 0.01 M
Homo sapiens: glycerophosphocholine phosphodiesterase (EC 3.1.4.2). Source: Multiple forms of the enzyme glycerophosphodiesterase are present in human brain (PMID 8614297).
  forward direction; tissue temporal cortex; rate law Michaelis-Menten; pH 9, 37 °C; Km(sn-Glycero-3-phosphocholine) 0.000104 ± 2e-06 M, concentration(sn-Glycero-3-phosphocholine) 0 to 0.01 M, concentration(Ethylenediaminetetraacetic acid) 0.001 M, Vmax 2.139e-08 ± 5e-09 mol s^-1 g^-1
  forward direction; tissue temporal cortex; activated by Zn2+; rate law Michaelis-Menten; pH 10.5, 37 °C; concentration(sn-Glycero-3-phosphocholine) 0 to 0.01 M, Km(sn-Glycero-3-phosphocholine) 0.000964 ± 5.6e-05 M, concentration(Zn2+) 0.005 M, Vmax 1.483e-07 ± 3.167e-08 mol s^-1 g^-1
  forward direction; tissue temporal cortex; activated by Zn2+; EC50(Zn2+) 2.07e-05 ± 3e-06 M, concentration(sn-Glycero-3-phosphocholine) 0.005 M, concentration(Zn2+) 0 to 0.005 M
Rattus norvegicus: glycerophosphocholine phosphodiesterase (EC 3.1.4.2). Source: Glycerylphosphorylcholine phosphodiesterase in rat liver. Subcellular distribution and localization in plasma membranes (PMID 4342552).
  forward direction; tissue liver; rate law Michaelis-Menten; pH 8.5, 37 °C; concentration(sn-Glycero-3-phosphocholine) 0 to 0.0035 M, concentration(unknown compound) 0.2 to 15 mg/ml, Km(sn-Glycero-3-phosphocholine) 0.00095 M

Reaction: H2O + sn-Glycero-3-phosphocholine <-> sn-Glycerol 3-phosphate + Choline (SABIO-RK)
Pathways: Glycerophospholipid metabolism
KEGG Reaction: R01030
MetaNetX Reaction: MNXR100410
Rhea Reaction: 16062
MetaCyc Reaction: 3.1.4.2-RXN